Cadmium Chloride (part 10 of 32)
Homo sapiens, Comparative Toxicogenomics Database, MeSH D019256

- [Cadmium Chloride results in increased abundance of Cadmium] which results in decreased expression of EPB41L4B mRNA (PMID 35301059)
- [Cadmium Chloride results in increased abundance of Cadmium] which results in decreased expression of EPCAM protein (PMID 33040242)
- [Cadmium Chloride results in increased abundance of Cadmium] which results in increased expression of EPHA4 mRNA (PMID 35301059)
- [sodium arsenite co-treated with Cadmium Chloride co-treated with chromic oxide co-treated with chromous chloride co-treated with lead acetate] results in decreased expression of EPHA5 mRNA (PMID 12634122)
- [Cadmium Chloride results in increased abundance of Cadmium] which results in increased expression of EPM2AIP1 mRNA (PMID 35301059)
- Cadmium Chloride inhibits the reaction [cobaltous chloride results in increased expression of EPO mRNA] (PMID 11090055)
- Cadmium Chloride inhibits the reaction [cobaltous chloride results in increased expression of EPO protein] (PMID 11090055)
- Cadmium Chloride inhibits the reaction [Oxygen deficiency results in increased expression of EPO mRNA] (PMID 11090055)
- Cadmium Chloride inhibits the reaction [Oxygen deficiency results in increased expression of EPO protein] (PMID 11090055)
- [Cadmium Chloride results in increased abundance of Cadmium] which results in increased expression of EPRS1 mRNA (PMID 35301059)
- [sodium arsenite co-treated with Cadmium Chloride co-treated with chromic oxide co-treated with chromous chloride co-treated with lead acetate] results in decreased expression of ERBB3 mRNA (PMID 12634122)
- [Cadmium Chloride results in increased abundance of Cadmium] which results in decreased expression of ERBB4 mRNA (PMID 35301059)
- Decitabine inhibits the reaction [Cadmium Chloride results in decreased expression of ERCC1 mRNA] (PMID 22112500)
- Decitabine inhibits the reaction [Cadmium Chloride results in decreased expression of ERCC1 protein] (PMID 22112500)
- [sodium arsenite co-treated with Cadmium Chloride co-treated with chromic oxide co-treated with chromous chloride co-treated with lead acetate] results in decreased expression of ERCC2 mRNA (PMID 12634122)
- [sodium arsenite co-treated with Cadmium Chloride co-treated with chromic oxide co-treated with chromous chloride co-treated with lead acetate] results in decreased expression of ERCC5 mRNA (PMID 12634122)
- [Cadmium Chloride results in increased abundance of Cadmium] which results in increased expression of ERCC6L2 mRNA (PMID 35301059)
- Cadmium Chloride promotes the reaction [ERG protein binds to VWF promoter] (PMID 29571895)
- ERG protein affects the reaction [Cadmium Chloride results in increased expression of VWF mRNA] (PMID 29571895)
- ERG protein affects the reaction [Cadmium Chloride results in increased expression of VWF protein] (PMID 29571895)
- 2-bromopalmitate inhibits the reaction [[Cadmium Chloride results in increased abundance of Cadmium] which results in increased palmitoylation of ERGIC1 protein] (PMID 38195004)
- [Cadmium Chloride results in increased abundance of Cadmium] which results in decreased expression of ERGIC1 mRNA (PMID 35301059)
- [Cadmium Chloride results in increased abundance of Cadmium] which results in increased palmitoylation of ERGIC1 protein (PMID 38195004)
- 2-bromopalmitate inhibits the reaction [[Cadmium Chloride results in increased abundance of Cadmium] which results in increased palmitoylation of ERGIC3 protein] (PMID 38195004)
- [Cadmium Chloride results in increased abundance of Cadmium] which results in increased palmitoylation of ERGIC3 protein (PMID 38195004)
- 2-bromopalmitate inhibits the reaction [[Cadmium Chloride results in increased abundance of Cadmium] which results in increased palmitoylation of ERH protein] (PMID 38195004)
- [Cadmium Chloride results in increased abundance of Cadmium] which results in increased palmitoylation of ERH protein (PMID 38195004)
- [Cadmium Chloride results in increased abundance of Cadmium] which results in increased expression of ERLIN2 mRNA (PMID 35301059)
- [Cadmium Chloride results in increased abundance of Cadmium] which results in increased expression of ERMP1 mRNA (PMID 35301059)
- 18alpha-glycyrrhetinic acid inhibits the reaction [Cadmium Chloride results in increased expression of ERN1 protein] (PMID 29444456)
- 4-phenylbutyric acid inhibits the reaction [Cadmium Chloride results in increased expression of ERN1 protein] (PMID 29444456, 30796460)
- Acetylcysteine inhibits the reaction [[Cadmium Chloride results in increased abundance of Cadmium] which results in increased phosphorylation of ERN1 protein] (PMID 34687772)
- AKT activator SC79 inhibits the reaction [Cadmium Chloride results in increased expression of ERN1 protein] (PMID 29444456)
- Cadmium Chloride promotes the reaction [ERN1 protein binds to STAT3 protein] (PMID 33813002)
- [Cadmium Chloride results in increased abundance of Cadmium] which results in increased phosphorylation of ERN1 protein (PMID 34687772)
- KIRA6 inhibits the reaction [Cadmium Chloride results in increased expression of ERN1 protein] (PMID 33813002)
- MK 2206 promotes the reaction [Cadmium Chloride results in increased expression of ERN1 protein] (PMID 29444456)
- STF 083010 inhibits the reaction [Cadmium Chloride results in increased expression of ERN1 protein] (PMID 29444456, 33813002)
- [Cadmium Chloride results in increased abundance of Cadmium] which results in increased expression of ERO1B mRNA (PMID 35301059)
- [Cadmium Chloride results in increased abundance of Cadmium] which results in decreased expression of ERP27 mRNA (PMID 35301059)
- [Cadmium Chloride results in increased abundance of Cadmium] inhibits the reaction [Colforsin results in increased expression of ERVFRD-1 mRNA] (PMID 35908931)
- [Cadmium Chloride results in increased abundance of Cadmium] which results in decreased expression of ERVFRD-1 mRNA (PMID 35301059, 35908931)
- [Cadmium Chloride results in increased abundance of Cadmium] which results in increased expression of ERVV-1 mRNA (PMID 35301059)
- [Cadmium Chloride results in increased abundance of Cadmium] which results in increased expression of ESCO1 mRNA (PMID 35301059)
- [Cadmium Chloride results in increased abundance of Cadmium] which results in decreased expression of ESD mRNA (PMID 35301059)
- [Cadmium Chloride results in increased abundance of Cadmium] which results in increased expression of ESD protein (PMID 33040242)
- Cadmium Chloride promotes the reaction [ESR1 protein binds to JUN protein] (PMID 20219890)
- Cadmium Chloride promotes the reaction [ESR1 protein binds to MYC promoter] (PMID 20219890)
- Cadmium Chloride promotes the reaction [Estradiol results in increased activity of ESR1 protein] (PMID 27514991)
- [Cadmium Chloride results in increased abundance of Cadmium] which results in increased ubiquitination of ESR1 protein (PMID 33040242)
- ESR1 mutant form inhibits the reaction [Cadmium Chloride results in increased expression of MYC mRNA] (PMID 20219890)
- ESR1 protein alternative form affects the reaction [[Cadmium Chloride results in increased abundance of Cadmium] which results in increased activity of MMP2 protein] (PMID 31468104)
- ESR1 protein alternative form affects the reaction [[Cadmium Chloride results in increased abundance of Cadmium] which results in increased activity of MMP9 protein] (PMID 31468104)
- ESR1 protein results in increased susceptibility to [Cadmium Chloride results in increased abundance of Cadmium] (PMID 31689473)
- Fulvestrant inhibits the reaction [Cadmium Chloride results in increased expression of ESR1 protein] (PMID 30682495)
- [Cadmium Chloride results in increased abundance of Cadmium] which results in increased expression of ESR2 mRNA (PMID 30478740)
- [Cadmium Chloride results in increased abundance of Cadmium] which results in increased expression of ESR2 protein (PMID 30478740)
- Fulvestrant inhibits the reaction [Cadmium Chloride results in increased expression of ESR2 protein] (PMID 30682495)
- [Cadmium Chloride results in increased abundance of Cadmium] which results in increased expression of ETFB mRNA (PMID 35301059)
- [Cadmium Chloride results in increased abundance of Cadmium] which results in decreased expression of ETS1 mRNA (PMID 35301059)
- [Cadmium Chloride results in increased abundance of Cadmium] which results in decreased expression of ETV5 mRNA (PMID 35301059)
- [Cadmium Chloride results in increased abundance of Cadmium] which results in decreased expression of ETV6 mRNA (PMID 35301059)
- [Cadmium Chloride results in increased abundance of Cadmium] which results in increased expression of EVA1B mRNA (PMID 35301059)
- [Cadmium Chloride results in increased abundance of Cadmium] which results in increased expression of EXOC5 mRNA (PMID 35301059)
- [Cadmium Chloride results in increased abundance of Cadmium] which results in decreased expression of EXT1 mRNA (PMID 35301059)
- [Cadmium Chloride results in increased abundance of Cadmium] which results in decreased expression of EYA1 mRNA (PMID 35301059)
- [Cadmium Chloride results in increased abundance of Cadmium] which results in decreased expression of EYA2 mRNA (PMID 35301059)
- [Cadmium Chloride results in increased abundance of Cadmium] which results in decreased expression of F11-AS1 mRNA (PMID 35301059)
- [Cadmium Chloride results in increased abundance of Cadmium] which results in decreased expression of F2RL2 mRNA (PMID 35301059)
- [Cadmium Chloride results in increased abundance of Cadmium] which results in decreased expression of F5 mRNA (PMID 35301059)
- [Cadmium Chloride results in increased abundance of Cadmium] which results in increased expression of FABP mRNA (PMID 36602393)
- [Cadmium Chloride results in increased abundance of Cadmium] which results in increased expression of FABP4 mRNA (PMID 35301059)
- 2-bromopalmitate inhibits the reaction [[Cadmium Chloride results in increased abundance of Cadmium] which results in increased palmitoylation of FABP5 protein] (PMID 38195004)
- [Cadmium Chloride results in increased abundance of Cadmium] which results in increased expression of FABP5 protein (PMID 33040242)
- [Cadmium Chloride results in increased abundance of Cadmium] which results in increased palmitoylation of FABP5 protein (PMID 38195004)
- [Cadmium Chloride results in increased abundance of Cadmium] which results in increased expression of FAH mRNA (PMID 35301059)
- 2-bromopalmitate inhibits the reaction [[Cadmium Chloride results in increased abundance of Cadmium] which results in increased palmitoylation of FAM114A1 protein] (PMID 38195004)
- [Cadmium Chloride results in increased abundance of Cadmium] which results in increased palmitoylation of FAM114A1 protein (PMID 38195004)
- [Cadmium Chloride results in increased abundance of Cadmium] which results in decreased expression of FAM117B mRNA (PMID 35301059)
- [Cadmium Chloride results in increased abundance of Cadmium] which results in decreased expression of FAM133A mRNA (PMID 35301059)
- [Cadmium Chloride results in increased abundance of Cadmium] which results in decreased expression of FAM135B mRNA (PMID 35301059)
- [Cadmium Chloride results in increased abundance of Cadmium] which results in increased expression of FAM156B mRNA (PMID 35301059)
- 2-bromopalmitate inhibits the reaction [[Cadmium Chloride results in increased abundance of Cadmium] which results in increased palmitoylation of FAM157C protein] (PMID 38195004)
- [Cadmium Chloride results in increased abundance of Cadmium] which results in increased palmitoylation of FAM157C protein (PMID 38195004)
- 2-bromopalmitate inhibits the reaction [[Cadmium Chloride results in increased abundance of Cadmium] which results in increased palmitoylation of FAM171A1 protein] (PMID 38195004)
- [Cadmium Chloride results in increased abundance of Cadmium] which results in increased palmitoylation of FAM171A1 protein (PMID 38195004)
- [Cadmium Chloride results in increased abundance of Cadmium] which results in increased expression of FAM174B mRNA (PMID 35301059)
- [Cadmium Chloride results in increased abundance of Cadmium] which results in decreased expression of FAM177B mRNA (PMID 35301059)
- [Cadmium Chloride results in increased abundance of Cadmium] which results in decreased expression of FAM193A mRNA (PMID 35301059)
- [Cadmium Chloride results in increased abundance of Cadmium] which results in increased expression of FAM199X mRNA (PMID 35301059)
- [Cadmium Chloride results in increased abundance of Cadmium] which results in increased expression of FAM210A mRNA (PMID 35301059)
- [Cadmium Chloride results in increased abundance of Cadmium] which results in increased expression of FAM219B mRNA (PMID 35301059)
- [Cadmium Chloride results in increased abundance of Cadmium] which results in decreased expression of FAM222B mRNA (PMID 35301059)
- [Cadmium Chloride results in increased abundance of Cadmium] which results in increased expression of FAM229B mRNA (PMID 35301059)
- [Cadmium Chloride results in increased abundance of Cadmium] which results in increased expression of FAM241B mRNA (PMID 31738976)
- [Cadmium Chloride results in increased abundance of Cadmium] which results in decreased expression of FAM27E3 mRNA (PMID 35301059)
- [Cadmium Chloride results in increased abundance of Cadmium] which results in increased expression of FAM3C2P mRNA (PMID 35301059)
- [Cadmium Chloride results in increased abundance of Cadmium] which results in increased expression of FAM47E mRNA (PMID 35301059)
- [Cadmium Chloride results in increased abundance of Cadmium] which results in increased expression of FANCM mRNA (PMID 35301059)
- [Cadmium Chloride results in increased abundance of Cadmium] which results in increased expression of FARSA-AS1 mRNA (PMID 36602393)
- [sodium arsenite co-treated with Cadmium Chloride co-treated with chromic oxide co-treated with chromous chloride co-treated with lead acetate] results in decreased expression of FAT1 mRNA (PMID 12634122)
- 2-bromopalmitate inhibits the reaction [[Cadmium Chloride results in increased abundance of Cadmium] which results in increased palmitoylation of FAU protein] (PMID 38195004)
- [Cadmium Chloride results in increased abundance of Cadmium] which results in increased expression of FAU mRNA (PMID 35301059)
- [Cadmium Chloride results in increased abundance of Cadmium] which results in increased palmitoylation of FAU protein (PMID 38195004)
- [Cadmium Chloride results in increased abundance of Cadmium] which results in decreased expression of FAXDC2 mRNA (PMID 35301059)
- [Cadmium Chloride results in increased abundance of Cadmium] which results in increased expression of FBL mRNA (PMID 35301059)
- [Cadmium Chloride results in increased abundance of Cadmium] which results in decreased expression of FBLN5 mRNA (PMID 29741670)
- 2-bromopalmitate inhibits the reaction [[Cadmium Chloride results in increased abundance of Cadmium] which results in increased palmitoylation of FBN1 protein] (PMID 38195004)
- [Cadmium Chloride results in increased abundance of Cadmium] which results in decreased expression of FBN1 mRNA (PMID 29741670)
- [Cadmium Chloride results in increased abundance of Cadmium] which results in increased palmitoylation of FBN1 protein (PMID 38195004)
- [Cadmium Chloride results in increased abundance of Cadmium] which results in decreased expression of FBRS mRNA (PMID 35301059)
- [Cadmium Chloride results in increased abundance of Cadmium] which results in decreased expression of FBXL20 mRNA (PMID 35301059)
- [Cadmium Chloride results in increased abundance of Cadmium] which results in increased expression of FBXL5 mRNA (PMID 35301059)
- [Cadmium Chloride results in increased abundance of Cadmium] which results in decreased expression of FBXL7 mRNA (PMID 35301059)
- [Cadmium Chloride results in increased abundance of Cadmium] which results in increased ubiquitination of FBXO15 protein (PMID 33040242)
- [Cadmium Chloride results in increased abundance of Cadmium] which results in increased expression of FBXO3 mRNA (PMID 35301059)
- [Cadmium Chloride results in increased abundance of Cadmium] which results in increased expression of FBXO33 mRNA (PMID 35301059)
- FBXO6 protein inhibits the reaction [Cadmium Chloride results in increased expression of HSPA5 protein] (PMID 25374377)
- FBXO6 protein inhibits the reaction [Cadmium Chloride results in increased phosphorylation of JUN protein] (PMID 25374377)
- FBXO6 protein results in decreased susceptibility to Cadmium Chloride (PMID 25374377)
- [Cadmium Chloride results in increased abundance of Cadmium] which results in decreased expression of FCAR mRNA (PMID 35301059)
- [Cadmium Chloride results in increased abundance of Cadmium] which results in increased expression of FCER2 mRNA (PMID 35301059)
- [Cadmium Chloride results in increased abundance of Cadmium] which results in increased expression of FCF1 mRNA (PMID 35301059)
- [Cadmium Chloride results in increased abundance of Cadmium] which results in decreased expression of FCGBP mRNA (PMID 35301059)
- [Cadmium Chloride results in increased abundance of Cadmium] which results in decreased expression of FCGR2A mRNA (PMID 35301059)
- [Cadmium Chloride results in increased abundance of Cadmium] which results in decreased expression of FCHO1 mRNA (PMID 35301059)
- [Cadmium Chloride results in increased abundance of Cadmium] which results in decreased expression of FCHSD2 mRNA (PMID 35301059)
- [Cadmium Chloride results in increased abundance of Cadmium] which results in decreased expression of FCRL6 mRNA (PMID 35301059)
- [Cadmium Chloride results in increased abundance of Cadmium] which results in decreased expression of FCRLA mRNA (PMID 35301059)
- [Cadmium Chloride results in increased abundance of Cadmium] which results in increased expression of FDPS mRNA (PMID 35301059)
- [Cadmium Chloride results in increased abundance of Cadmium] which results in increased expression of FEM1C mRNA (PMID 35301059)
- [Cadmium Chloride results in increased abundance of Cadmium] which results in increased expression of FFAR1 mRNA (PMID 35301059)
- [Cadmium Chloride results in increased abundance of Cadmium] which results in decreased expression of FGA mRNA (PMID 36602393)
- [Cadmium Chloride results in increased abundance of Cadmium] which results in decreased expression of FGB mRNA (PMID 36602393)
- [Cadmium Chloride results in increased abundance of Cadmium] which results in decreased expression of FGD1 mRNA (PMID 35301059)
- [Cadmium Chloride results in increased abundance of Cadmium] which results in decreased expression of FGF18 mRNA (PMID 35301059)
- [Cadmium Chloride results in increased abundance of Cadmium] which results in increased expression of FGF2 mRNA (PMID 35301059)
- [Cadmium Chloride results in increased abundance of Cadmium] which results in increased expression of FGF23 mRNA (PMID 36602393)
- Acetylcysteine inhibits the reaction [Cadmium Chloride results in increased expression of and results in increased secretion of FGF6 protein] (PMID 26138014)
- Cadmium Chloride results in increased expression of and results in increased secretion of FGF6 protein (PMID 26138014)
- Acetylcysteine inhibits the reaction [Cadmium Chloride results in increased expression of and results in increased secretion of FGF7 protein] (PMID 26138014)
- Cadmium Chloride results in increased expression of and results in increased secretion of FGF7 protein (PMID 26138014)
- [Cadmium Chloride results in increased abundance of Cadmium] which results in increased expression of FGFBP2 mRNA (PMID 35301059)
- [Cadmium Chloride results in increased abundance of Cadmium] which results in decreased expression of FGFR4 mRNA (PMID 35301059)
- [Cadmium Chloride results in increased abundance of Cadmium] which results in increased expression of FHIP2B mRNA (PMID 35301059)
- 2-bromopalmitate inhibits the reaction [[Cadmium Chloride results in increased abundance of Cadmium] which results in increased palmitoylation of FIBCD1 protein] (PMID 38195004)
- [Cadmium Chloride results in increased abundance of Cadmium] which results in increased palmitoylation of FIBCD1 protein (PMID 38195004)
- [Cadmium Chloride results in increased abundance of Cadmium] which results in decreased expression of FIGN mRNA (PMID 35301059)
- [Cadmium Chloride results in increased abundance of Cadmium] which results in decreased expression of FILIP1 mRNA (PMID 35301059)
- [Cadmium Chloride results in increased abundance of Cadmium] which results in decreased expression of FILIP1L mRNA (PMID 35301059)
- 2-bromopalmitate inhibits the reaction [[Cadmium Chloride results in increased abundance of Cadmium] which results in increased palmitoylation of FIP1L1 protein] (PMID 38195004)
- [Cadmium Chloride results in increased abundance of Cadmium] which results in increased palmitoylation of FIP1L1 protein (PMID 38195004)
- [Cadmium Chloride results in increased abundance of Cadmium] which results in increased expression of FIS1 mRNA (PMID 35301059)
- [Cadmium Chloride results in increased abundance of Cadmium] which results in increased expression of FKBP1A protein (PMID 33040242)
- [Cadmium Chloride results in increased abundance of Cadmium] which results in increased expression of FKBP2 mRNA (PMID 35301059)
- Cadmium Chloride results in decreased expression of and results in increased methylation of FKBP3 mRNA (PMID 33830842)
- 2-bromopalmitate inhibits the reaction [[Cadmium Chloride results in increased abundance of Cadmium] which results in increased palmitoylation of FKBP9 protein] (PMID 38195004)
- [Cadmium Chloride results in increased abundance of Cadmium] which results in increased palmitoylation of FKBP9 protein (PMID 38195004)
- 2-bromopalmitate inhibits the reaction [[Cadmium Chloride results in increased abundance of Cadmium] which results in increased palmitoylation of FKRP protein] (PMID 38195004)
- [Cadmium Chloride results in increased abundance of Cadmium] which results in increased palmitoylation of FKRP protein (PMID 38195004)
- [Cadmium Chloride results in increased abundance of Cadmium] which results in decreased expression of FLG mRNA (PMID 35301059)
- 2-bromopalmitate inhibits the reaction [[Cadmium Chloride results in increased abundance of Cadmium] which results in increased palmitoylation of FLII protein] (PMID 38195004)
- [Cadmium Chloride results in increased abundance of Cadmium] which results in increased palmitoylation of FLII protein (PMID 38195004)
- [Cadmium Chloride results in increased abundance of Cadmium] which results in decreased expression of FLNA mRNA (PMID 29741670)
- [Cadmium Chloride results in increased abundance of Cadmium] which results in increased expression of FLOT1 protein (PMID 33040242)
- 2-bromopalmitate inhibits the reaction [[Cadmium Chloride results in increased abundance of Cadmium] which results in increased palmitoylation of FLOT2 protein] (PMID 38195004)
- [Cadmium Chloride results in increased abundance of Cadmium] which results in increased palmitoylation of FLOT2 protein (PMID 38195004)
- [Cadmium Chloride results in increased abundance of Cadmium] which results in decreased expression of FLRT3 mRNA (PMID 35301059)
- Acetylcysteine inhibits the reaction [Cadmium Chloride results in increased expression of and results in increased secretion of FLT3LG protein] (PMID 26138014)
- Cadmium Chloride results in increased expression of and results in increased secretion of FLT3LG protein (PMID 26138014)
- [Cadmium Chloride results in increased abundance of Cadmium] which results in decreased expression of FMN1 mRNA (PMID 35301059)
- 2-bromopalmitate inhibits the reaction [[Cadmium Chloride results in increased abundance of Cadmium] which results in increased expression of FN1 mRNA] (PMID 38195004)
- [Cadmium Chloride results in increased abundance of Cadmium] which affects the expression of FN1 protein (PMID 33040242)
- [Cadmium Chloride results in increased abundance of Cadmium] which results in decreased expression of FN1 mRNA (PMID 29741670)
- [Cadmium Chloride results in increased abundance of Cadmium] which results in increased expression of FN1 mRNA (PMID 36471209, 38195004)
- UCHL1 protein affects the reaction [[Cadmium Chloride results in increased abundance of Cadmium] which affects the expression of FN1 protein] (PMID 33040242)
- [Cadmium Chloride results in increased abundance of Cadmium] which results in increased expression of FN3KRP mRNA (PMID 35301059)
- [Cadmium Chloride results in increased abundance of Cadmium] which results in decreased expression of FNBP4 mRNA (PMID 35301059)
- 2-bromopalmitate inhibits the reaction [[Cadmium Chloride results in increased abundance of Cadmium] which results in increased palmitoylation of FNDC3A protein] (PMID 38195004)
- [Cadmium Chloride results in increased abundance of Cadmium] which results in increased palmitoylation of FNDC3A protein (PMID 38195004)
- 2-bromopalmitate inhibits the reaction [[Cadmium Chloride results in increased abundance of Cadmium] which results in increased palmitoylation of FNDC5 protein] (PMID 38195004)
- [Cadmium Chloride results in increased abundance of Cadmium] which results in increased palmitoylation of FNDC5 protein (PMID 38195004)
- Acetylcysteine inhibits the reaction [Cadmium Chloride results in increased expression of FOS] (PMID 9043100)
- BIX 02189 inhibits the reaction [Cadmium Chloride results in increased phosphorylation of FOS protein] (PMID 22521884)
- [Cadmium Chloride results in increased abundance of Cadmium] which results in increased expression of FOS mRNA (PMID 36602393)
- Cadmium Chloride results in increased phosphorylation of and results in increased expression of FOS protein (PMID 21219922)
- Cycloheximide promotes the reaction [Cadmium Chloride results in increased expression of FOS mRNA] (PMID 9417049)
- deoxynivalenol inhibits the reaction [Cadmium Chloride results in decreased expression of FOS mRNA] (PMID 33309878)
- Fulvestrant inhibits the reaction [Cadmium Chloride results in increased expression of FOS mRNA] (PMID 17125913, 30682495)
- SB 203580 inhibits the reaction [Cadmium Chloride results in increased phosphorylation of and results in increased expression of FOS protein] (PMID 21219922)
- U 0126 inhibits the reaction [Cadmium Chloride results in increased phosphorylation of and results in increased expression of FOS protein] (PMID 21219922)
- [Cadmium Chloride co-treated with deoxynivalenol] results in increased expression of FOSB mRNA (PMID 33309878)
- [Cadmium Chloride co-treated with deoxynivalenol] results in increased expression of FOSL1 mRNA (PMID 33309878)
- [Cadmium Chloride results in increased abundance of Cadmium] which results in increased expression of FOSL1 mRNA (PMID 34352368)
- [sodium arsenite co-treated with Cadmium Chloride co-treated with chromic oxide co-treated with chromous chloride co-treated with lead acetate] results in increased expression of FOSL1 mRNA (PMID 12634122)
- [Cadmium Chloride co-treated with deoxynivalenol] results in increased expression of FOSL2 mRNA (PMID 33309878)
- [Cadmium Chloride results in increased abundance of Cadmium] which results in increased expression of FOSL2 mRNA (PMID 35301059)
- Cadmium Chloride results in increased expression of and results in decreased methylation of FOSL2 mRNA (PMID 33830842)
- Cadmium Chloride results in increased expression of and results in increased methylation of FOSL2 mRNA (PMID 33830842)
- [Cadmium Chloride results in increased abundance of Cadmium] which results in decreased expression of FOXA1 mRNA (PMID 35301059)
- [Cadmium Chloride results in increased abundance of Cadmium] which results in decreased expression of FOXF1 mRNA (PMID 35301059)
- [Cadmium Chloride results in increased abundance of Cadmium] which results in decreased expression of FOXJ2 mRNA (PMID 35301059)
- [Cadmium Chloride results in increased abundance of Cadmium] which results in decreased expression of FOXJ3 mRNA (PMID 35301059)
- [Cadmium Chloride results in increased abundance of Cadmium] which results in decreased expression of FOXK1 mRNA (PMID 35301059)
- 2-(2-amino-3-methoxyphenyl)-4H-1-benzopyran-4-one inhibits the reaction [[Cadmium Chloride results in increased abundance of Cadmium] which results in increased phosphorylation of FOXM1 protein] (PMID 33818655)
- [Cadmium Chloride results in increased abundance of Cadmium] which results in increased phosphorylation of FOXM1 protein (PMID 33818655)
- [Cadmium Chloride results in increased abundance of Cadmium] which results in decreased expression of FOXN3 mRNA (PMID 35301059)
- [Cadmium Chloride results in increased abundance of Cadmium] which results in increased expression of FOXO1 mRNA (PMID 35301059)
- 4-phenylbutyric acid inhibits the reaction [Cadmium Chloride results in increased expression of FOXO3 protein] (PMID 33127495)
- [AG 1879 results in decreased activity of SRC protein] inhibits the reaction [Cadmium Chloride results in decreased activity of FOXO3 protein] (PMID 23673518)
- [AG 1879 results in decreased activity of SRC protein] inhibits the reaction [Cadmium Chloride results in increased phosphorylation of FOXO3 protein] (PMID 23673518)
- [Cadmium Chloride results in increased abundance of Cadmium] which results in increased phosphorylation of FOXO3 protein (PMID 30804470)
